MNXR169642: reaction in the MetaNetX namespace

Reaction: 2-glyceryl-prostaglandin D2 (MNXM35077) = 2-glyceryl-prostaglandin H2 (MNXM35080)
Mass and charge balanced.
Compounds:
- 2-glyceryl-prostaglandin D2 (MNXM35077; chebi:133979), C23H38O7, charge 0, SMILES CCCCC[C@H](O)/C=C/[C@H]1C(=O)C[C@H](O)[C@@H]1C/C=C\CCCC(=O)OC(CO)CO
- 2-glyceryl-prostaglandin H2 (MNXM35080; chebi:85166), C23H38O7, charge 0, SMILES CCCCC[C@H](O)/C=C/[C@@H]1[C@@H](C/C=C\CCCC(=O)OC(CO)CO)[C@@H]2C[C@H]1OO2

The same reaction in each source database:
- Rhea 51232: 2-glyceryl-prostaglandin H2 = 2-glyceryl-prostaglandin D2
